CHRM5 (cholinergic receptor, muscarinic 5)
Signalling relations curated in SPIKE. Organism: Homo sapiens.

Member of: Rhodopsin-alpha (family)